# Carteolol Action Pathway (SMP0000658, PW000634)

Organism: Homo sapiens
Category: Metabolite Pathway / Drug Action

## Description
Carteolol (also known as Cartrol or Ocupress) is a selective β1 adrenergic receptor antagonist (beta blocker), which can be used for treatment of high blood pressure (hypertension) and irregular heartbeats (arrhythmias). Carteolol also has the ability to mild intrinsic sympathomimetic activity (ISA) with effective range of dosage. Adrenaline (also known as epinephrine) can activate β1 adrenergic receptor so that the heart rate and output will be increased. Renin is a hormone that generated from kidney, which could lead to constriction of blood vessels. Beta blockers could efficiently prohibit renin release.

## Proteins
Sodium/potassium-transporting ATPase subunit alpha-3 (ATP1A3, P13637); Ryanodine receptor 2 (RYR2, Q92736); ATP-binding cassette sub-family C member 8 (ABCC8, Q09428); Sodium channel protein type 5 subunit alpha (SCN5A, Q14524); ATPase, (Na+)/K+ transporting, beta 4 polypeptide (B7ZKV8); Sodium/potassium-transporting ATPase subunit gamma (FXYD2, P54710); Beta-1-syntrophin (SNTB1, Q13884); Troponin; ATP-binding cassette sub-family C member 9 (ABCC9, O60706); Sodium/potassium-transporting ATPase subunit beta-3 (ATP1B3, P54709); Potassium voltage-gated channel subfamily A member 5 (KCNA5, P22460); Disks large homolog 1 (DLG1, Q12959); Sarcoplasmic/endoplasmic reticulum calcium ATPase 2 (ATP2A2, P16615); Sodium/calcium exchanger 1 (SLC8A1, P32418); Inward rectifier potassium channel 2 (KCNJ2, P63252); Muscarinic acetylcholine receptor M2 (CHRM2, P08172); cAMP-dependent protein kinase catalytic subunit alpha (PRKACA, P17612); Sodium/potassium-transporting ATPase subunit beta-1 (ATP1B1, P05026); Sodium/potassium-transporting ATPase subunit beta-2 (ATP1B2, P14415); Voltage-dependent L-type calcium channel subunit alpha-1C (CACNA1C, Q13936); Potassium voltage-gated channel subfamily H member 2 (KCNH2, Q12809); Beta-2-syntrophin (SNTB2, Q13425); Alpha-1-syntrophin (SNTA1, Q13424); Potassium voltage-gated channel subfamily KQT member 1 (KCNQ1, P51787); Sodium/potassium-transporting ATPase subunit alpha-4 (ATP1A4, Q13733); Cardiac phospholamban (PLN, P26678); Potassium/sodium hyperpolarization-activated cyclic nucleotide-gated channel 4 (HCN4, Q9Y3Q4); Sodium/potassium-transporting ATPase subunit alpha-1 (ATP1A1, P05023); Voltage-dependent calcium channel subunit alpha-2/delta-2 (CACNA2D2, Q9NY47); Voltage-dependent T-type calcium channel subunit alpha-1G (CACNA1G, O43497); ATP-sensitive inward rectifier potassium channel 11 (KCNJ11, Q14654); Voltage-dependent T-type calcium channel subunit alpha-1H (CACNA1H, O95180); Voltage-dependent L-type calcium channel subunit beta-1 (CACNB1, Q02641); Beta-1 adrenergic receptor (ADRB1, P08588); cAMP-dependent protein kinase type I-alpha regulatory subunit (PRKAR1A, P10644); Potassium voltage-gated channel subfamily E member 1 (KCNE1, P15382); Kv channel-interacting protein 2 (KCNIP2, Q9NS61); Potassium voltage-gated channel subfamily E member 2 (KCNE2, Q9Y6J6); G protein-activated inward rectifier potassium channel 1 (KCNJ3, P48549); G protein-activated inward rectifier potassium channel 4 (KCNJ5, P48544); Inward rectifier potassium channel 4 (KCNJ4, P48050); Potassium voltage-gated channel subfamily D member 3 (KCND3, Q9UK17); Potassium channel subfamily K member 1 (KCNK1, O00180); Sodium/potassium-transporting ATPase subunit alpha-2 (ATP1A2, P50993); ATP-sensitive inward rectifier potassium channel 8 (KCNJ8, Q15842); Putative Dol-P-Glc:Glc(2)Man(9)GlcNAc(2)-PP-Dol alpha-1,2-glucosyltransferase (ALG10B, Q5I7T1); Tropomyosin beta chain (TPM2, P07951); Tropomyosin alpha-1 chain (TPM1, P09493)

## Metabolites
Adenosine diphosphate; Adenosine triphosphate; Calcium; Carteolol; Phosphate; Potassium; Sodium; Water

## Reactions and transport
1. Transport: 3 Sodium [Extracellular Space] + Calcium [Cytosol] => Calcium [Extracellular Space] + 3 Sodium [Cytosol]; transporter: Sodium/calcium exchanger 1 (SLC8A1)
2. Transport: Potassium [Cytosol] => Potassium [Extracellular Space]; transporter: Potassium channel subfamily K member 1 (KCNK1), ATP-sensitive inward rectifier potassium channel (IKATP) (KCNJ8, ABCC8, KCNJ11, ABCC9), Voltage-gated rapid delayed rectifying potassium channel (IKr) (KCNE2, KCNH2, ALG10B), Inward rectifier potassium channel (IK1) (KCNJ2, KCNJ4), Voltage-gated slow delayed rectifying potassium channel (IK5) (KCNQ1, KCNE1), Voltage-gated ultra rapid delayed rectifying potassium channel (DLG1, KCNA5), Voltage-gated rapidly activating transient outward delayed rectifying potassium channel (IKto) (KCNIP2, KCND3), Acetylcholine-activated potassium channel (IKACh) (KCNJ5, KCNJ3)
3. Transport: Sodium [Extracellular Space] + Potassium [Cytosol] => Sodium [Cytosol] + Potassium [Extracellular Space]; transporter: Potassium/sodium hyperpolarization-activated cyclic nucleotide-gated channel 4 (HCN4)
4. Transport: 3 Sodium [Cytosol] + 2 Potassium [Extracellular Space] => 3 Sodium [Extracellular Space] + 2 Potassium [Cytosol]; transporter: Sodium/potassium ATPase (ATP1B2, ATP1A1, ATP1B1, FXYD2, ATP1A4, ATP1A2, ATP1B3, ATP1A3)
5. Transport: Sodium [Extracellular Space] => Sodium [Cytosol]; transporter: Voltage-gated sodium channel (INa) (SCN5A, SNTB1, SNTB2, SNTA1)
6. Transport: Calcium [Extracellular Space] => Calcium [Cytosol]; transporter: Voltage-gated T-type calcium channel (ICaT) (CACNA1G, CACNA1H), Voltage-depenent L-type calcium channel (CACNA2D2, CACNB1, CACNA1C)
7. Transport: Calcium [Cytosol] => Calcium [sarcoplasmic reticulum]; transporter: Ryanodine receptor 2 (RYR2)
8. Adenosine triphosphate [Cardiomyocyte, Cytosol] + Water [Cardiomyocyte, Cytosol] + Calcium [Cardiomyocyte, Cytosol] => Adenosine diphosphate [Cardiomyocyte, Cytosol] + Phosphate [Cardiomyocyte, Cytosol] + Calcium [Cardiomyocyte, sarcoplasmic reticulum]; enzyme: Sarcoplasmic/endoplasmic reticulum calcium ATPase 2 (ATP2A2) in sarcoplasmic reticulum; EC 3.6.3.8
9. Troponin + Calcium => Calcium_Troponin; in Cytoplasm

## Regulation
Activation (+): Carteolol Activation of Beta-1 adrenergic receptor; Beta-1 adrenergic receptor (ADRB1); Carteolol
Activation (+): cAMP-dependent protein kinase catalytic subunit alpha (PRKACA) [Cytosol]; cAMP-dependent protein kinase type I-alpha regulatory subunit (PRKAR1A) [Cytosol]; G-protein signalling cascade; Beta-1 adrenergic receptor (ADRB1) [Cell Membrane]
Activation (+): cAMP-dependent protein kinase catalytic subunit alpha (PRKACA) [Cytosol]; cAMP-dependent protein kinase catalytic subunit alpha activates Voltage-depenent L-type calcium channel; Voltage-depenent L-type calcium channel (CACNA2D2, CACNA1C, CACNB1) [Cell Membrane]
Activation (+): cAMP-dependent protein kinase catalytic subunit alpha (PRKACA) [Cytosol]; cAMP-dependent protein kinase catalytic subunit alpha activates Ryanodine receptor 2; Ryanodine receptor 2 (RYR2) [sarcoplasmic reticulum]
Activation (+): Calcium [Cytosol]; Calcium activates Ryanodine receptor 2; Ryanodine receptor 2 (RYR2) [sarcoplasmic reticulum]
Activation (+): G-protein signalling cascade; Muscarinic acetylcholine receptor M2 (CHRM2) [Cell Membrane]; Acetylcholine-activated potassium channel (IKACh) (KCNJ5, KCNJ3)
Inhibition (-): Cardiac phospholamban inhibits Sarcoplasmic/endoplasmic reticulum calcium ATPase 2; Sarcoplasmic/endoplasmic reticulum calcium ATPase 2 (ATP2A2); Cardiac phospholamban (PLN) [sarcoplasmic reticulum]
[Calcium:Troponin] activates (+) Tropomyosin (TPM1, TPM2)

## Linked pathways
Carteolol Activation of Beta-1 adrenergic receptor; Muscle Contraction via Tropomyosin; G-protein signalling cascade; Cardiac phospholamban inhibits Sarcoplasmic/endoplasmic reticulum calcium ATPase 2; cAMP-dependent protein kinase catalytic subunit alpha activates Voltage-depenent L-type calcium channel; cAMP-dependent protein kinase catalytic subunit alpha activates Ryanodine receptor 2; Calcium activates Ryanodine receptor 2

## References
PMID 16401594, PMID 15725891, PMID 12660585, PMID 2825170, PMID 10477438, PMID 15164054, PMID 2430951, PMID 7536695, PMID 14702039, PMID 12953268, PMID 12539047, PMID 15174025